A KEGG ortholog group

## Reactions catalysed
- cis-2,3-Dihydro-2,3-dihydroxybiphenyl + NAD+ <=> Biphenyl-2,3-diol + NADH + H+ (R05239)
- cis-2,3-Dihydro-2,3-dihydroxy-4'-chlorobiphenyl + NAD+ <=> 2,3-Dihydroxy-4'-chlorobiphenyl + NADH + H+ (R05241)

## Pathways
- Dioxin degradation (map00621)
- Metabolic pathways (map01100)
- Microbial metabolism in diverse environments (map01120)
- Degradation of aromatic compounds (map01220)

## Modules
- Biphenyl degradation, biphenyl => 2-oxopent-4-enoate + benzoate (M00543)

## Functional classification
- Enzymes > 1. Oxidoreductases > 1.3  Acting on the CH-CH group of donors > 1.3.1  With NAD+ or NADP+ as acceptor > 1.3.1.56  this ortholog
- Dioxygenases [br01602.html] > Dioxygenases in aromatic ring cleavage

The ortholog described above: cis-2,3-dihydrobiphenyl-2,3-diol dehydrogenase
KEGG ortholog K08690
Symbol: bphB
EC: 1.3.1.56

## Cross-references
- GO: 0018509

## References
- Sylvestre M et al. Characterization of active recombinant 2,3-dihydro-2,3-dihydroxybiphenyl dehydrogenase from Comamonas testosteroni B-356 and sequence of the encoding gene (bphB). Appl Environ Microbiol 62:2710-5 (1996) PMID:8702262
- Hofer B et al. Genetic analysis of a Pseudomonas locus encoding a pathway for biphenyl/polychlorinated biphenyl degradation. Gene 130:47-55 (1993) PMID:8344527
- Vezina J et al. Family shuffling of soil DNA to change the regiospecificity of Burkholderia xenovorans LB400 biphenyl dioxygenase. J Bacteriol 189:779-88 (2007) doi:10.1128/JB.01267-06
